Ankrah2021 - Genome scale metabolic model of Drosophila gut microbe Acetobacter tropicalis (BioModels MODEL2002040004): Methionine biosynthesis
Organism: Acetobacter tropicalis
7 reactions and 7 genes.

- Acetyl-CoA + L-Homoserine → O Acetyl L homoserine + Coenzyme A in the cytoplasm. Homoserine O trans acetylase (EC 2.3.1.31), encoded by AtDm6_0690 or AtDm6_0689.
- O Acetyl L homoserine + Reduced thioredoxin + Thiosulfate → Acetate + H+ + L-Homocysteine + Sulfite + Oxidized thioredoxin in the cytoplasm. Cysteine synthase  Selenide (EC 2.5.1.49), encoded by AtDm6_1509.
- 5-Methyltetrahydrofolate + L-Homocysteine → H+ + L-Methionine + 5,6,7,8-Tetrahydrofolate in the cytoplasm. Methionine synthase (EC 2.1.1.13), encoded by AtDm6_2630 or AtDm6_2275.
- O Acetyl L homoserine + Hydrogen sulfide → Acetate + H+ + L-Homocysteine in the cytoplasm. O acetylhomoserine  thiol  lyase (EC 2.5.1.49), encoded by AtDm6_1509.
- Hydrogen sulfide + O-Succinyl-L-homoserine → H+ + L-Homocysteine + Succinate in the cytoplasm. O succinylhomoserine lyase  H2S (EC 2.5.1.48), encoded by AtDm6_1509.
- L-Cysteine + O-Succinyl-L-homoserine → L-Cystathionine + H+ + Succinate in the cytoplasm. O-succinylhomoserine lyase (L-cysteine) (EC 2.5.1.48), encoded by AtDm6_1509 or AtDm6_2127.
- L-Cystathionine + H2O → L-Homocysteine + Ammonium + Pyruvate in the cytoplasm. Cystathionine b-lyase (EC 4.4.1.8), encoded by AtDm6_3002.